Relations of Homo sapiens AP1S3 in Comparative Toxicogenomics Database, through Pathway Commons
Gene-to-gene relations here were derived automatically, often by joining two papers through a shared chemical. They need not mean that one gene acts on the other.

AP1S3 has its expression controlled by NOG [PMID 27188386]; TGFB1 [PMID 30165855].
AP1S3 is affected by (-)-epigallocatechin 3-gallate [PMID 22079256]; 17beta-estradiol [PMID 30165855, 31614463]; Acetylglucosamine [PMID 18047607]; FREE Fe [PMID 20368581]; Iron [PMID 20368581]; acrylamide [PMID 32763439]; aflatoxin B1 [PMID 22100608, 23630614, 25378103, 27153756]; aristolochic acid A [PMID 33212167]; benzo[a]pyrene [PMID 26238291, 27901495]; bisphenol A [PMID 31601247]; butanal [PMID 26079696]; copper(II) sulfate [PMID 19549813]; cyclosporin A [PMID 20106945]; dorsomorphin [PMID 27188386]; entinostat [PMID 26272509, 27188386]; hydrogen peroxide [PMID 20044591]; methotrexate [PMID 24449571]; nickel atom [PMID 24768652, 25583101]; niclosamide [PMID 36318118]; ozone [PMID 35430440]; paracetamol [PMID 22230336, 33387578]; phenylmercury acetate [PMID 26272509, 27188386]; potassium chromate [PMID 22079256]; propanal [PMID 26079696]; trichostatin A [PMID 28542535].
AP1S3 is affected by tris(2-butoxyethyl) phosphate [PMID 29024780]; valproic acid [PMID 23179753, 24383497, 25192806, 25979313, 26272509, 27188386 and 1 more]; vorinostat [PMID 27188386]; zoledronic acid [PMID 20977926].